Relations of Homo sapiens nonanoate in Recon X, through Pathway Commons
The pairs below are inferred automatically from reactions and complexes. Any citations are for those, not for the pair itself.

nonanoate is produced from 13(S)-HPODE(1-) [PMID 11408659, 11686005].
nonanoate is used to produce 13(S)-HPODE(1-) [PMID 11408659, 11686005].
nonanoate reacts with 4-Hydroperoxy-2-nonenal [PMID 11408659, 11686005].